Pathway figure: LncRNA-mRNA co-expression network analysis
Paper: Profiles of differentially expressed long noncoding RNAs and messenger RNAs in the myocardium of septic mice. Chengbao Li, et al. Ann Transl Med. 2021 Feb;9(3):199. PMC7940873, F7
Possible Homo sapiens genes, matched automatically to the figure's text: FGF1, CREB3, IRF1, CREB1, VTN, TNFRSF1A, GAS5, PIK3R1, ATF4, CEBPB, RIPK3, BIRC3, CSF1, TNFRSF1B, CXCL10, JUN, RBL2, CXCL1, CCL20, MAP2K7, RPS6KA5, TRIB3, EFNA2, CCL2, FAS, RPS6KB2, YWHAQ, PKN1, SOCS3, CXCL2, CSF2, RELA, THBS2, MAPK12, FGF16, MMP9, CXCL3, ICAM1, MAP2K4, EDN1, RIPK1

Caption: LncRNA-mRNA co-expression network analysis. Six differentially expressed lncRNAs interacted with 40 identified mRNAs closely related to the TNF signaling pathway, and 12 identified mRNAs were extremely relevant to the PI3K-Akt signaling pathway. The three red dots represent up-regulated lncRNAs, the three green dots represent down-regulated lncRNAs, and 51 blue dots represent deregulated mRNAs in the above pathways. Besides, 76 positive relationships (marked with continuous lines) and 58 negative relationships (marked with dotted lines) are listed. LncRNAs: long noncoding RNAs; mRNAs, messenger RNAs; TNF, tumor necrosis factor; PI3K, phosphatidylinositol-3-kinase.
